MNXR117038: 16S rRNA (uracil1498-N3)-methyltransferase

Reaction: S-adenosyl-L-homocysteine + an N3-methyluracil1498 in 16S rRNA + H(+) = S-adenosyl-L-methionine + a uracil1498 in 16S rRNA
Mass and charge balanced.
Compounds:
- S-adenosyl-L-homocysteine (MNXM1102167; chebi:57856), C14H20N6O5S, charge 0, SMILES NC1=NC=NC2=C1N=CN2[C@@H]1O[C@H](CSCC[C@H]([NH3+])C(=O)[O-])[C@@H](O)[C@H]1O
- an N3-methyluracil1498 in 16S rRNA (MNXM14042; metacycM:16S-rRNA-N3-methyluracil1498), C10H12N2O12P2*2, charge -2, SMILES [*]OP(=O)([O-])OC[C@H]1O[C@@H](N2C=CC(=O)N(C)C2=O)[C@H](O)[C@@H]1OP(=O)([O-])O[*]
- H(+) (MNXM1; mnx:PROTON), H, charge 1, SMILES [H+]
- S-adenosyl-L-methionine (MNXM1363767; chebi:59789), C15H23N6O5S, charge 1, SMILES C[S+](CC[C@H]([NH3+])C(=O)[O-])C[C@H]1O[C@@H](N2C=NC3=C2N=CN=C3N)[C@H](O)[C@@H]1O
- a uracil1498 in 16S rRNA (MNXM14046; metacycM:16S-rRNA-uracil1498), C9H10N2O12P2*2, charge -2, SMILES [*]OP(=O)([O-])OC[C@H]1O[C@@H](N2C=CC(=O)NC2=O)[C@H](O)[C@@H]1OP(=O)([O-])O[*]
EC numbers: 2.1.1.193 (16S rRNA (uracil(1498)-N(3))-methyltransferase); 2.1.1.312 (25S rRNA (uracil(2843)-N(3))-methyltransferase); 2.1.1.313 (25S rRNA (uracil(2634)-N(3))-methyltransferase)

The same reaction in each source database:
- MetaCyc RXN-11598: S-adenosyl-L-methionine + a uracil1498 in 16S rRNA => S-adenosyl-L-homocysteine + an N3-methyluracil1498 in 16S rRNA + H+
- ModelSEED rxn21980 (16S rRNA (uracil1498-N3)-methyltransferase; DUF558 protein; RXN-11598.c; RsmE; S-adenosyl-L-methionine:16S rRNA (uracil1498-N3)-methyltransferase; YggJ; m3U1498 specific methyltransferase): S-Adenosyl-L-methionine + 16S-rRNA-uracil1498 = S-Adenosyl-homocysteine + H+ + 16S-rRNA-N3-methyluracil1498
